Pathway figure: Pathways of PC metabolism
Paper: Increased phosphatidylethanolamine N-methyltransferase gene expression in non-small-cell lung cancer tissue predicts shorter patient survival. DAVID ZINRAJH, et al. Oncol Lett. 2014 Jun;7(6):2175-2179. PMC4049682, F1

Caption: Pathways of PC metabolism. Enyzmatic reactions are indicated by numbers. Dashed lines present more reaction steps. 1 and 2, PC synthesis via the CDP-choline pathway; 3, the CDP-ethanolamine pathway of phosphatidylethanolamine synthesis; 4, PC synthesis by phosphatidylethanolamine N-methyltransferase; 5 and 6, PC degradation by various phospholipases and lysophospholipases. PC, phosphatidylcholine; CDP, cytidine diphosphate.
